Rpl7 (MGI:MGI:98073)
GO-CAM causal activity model. Organism: Mus musculus.

Annotated activities:
- Rpl7 has DNA binding [sequence orthology: PMID 8441630]
- Rpl7 has identical protein binding [sequence orthology: PMID 8441630]
- Rpl7 has mRNA binding [sequence orthology: PMID 8441630]
- Rpl7 acts causally upstream of or within translation [curator inference: PMID 2648130]
- Rpl7 has structural constituent of ribosome [curator inference: PMID 2648130]
Other statements:
- Rpl7 (located in ribosome) [direct assay: PMID 22022532]
- Rpl7 (part of cytosolic large ribosomal subunit) [direct assay: PMID 2648130]
- Rpl7 (part of ribonucleoprotein complex) [sequence orthology: PMID 18809582]